MNXR116452: RXN-10674.c

Reaction: adenosine 3',5'-bisphosphate + H(+) + a holo-[AsbD acyl-carrier protein] = an apo-AsbD acyl-carrier protein + CoA
Mass and charge balanced.
EC numbers: 2.7.8.7 (holo-[acyl-carrier-protein] synthase)

The same reaction in each source database:
- MetaCyc RXN-10674: an apo-AsbD acyl-carrier protein + coenzyme A = adenosine 3',5'-bisphosphate + a holo-[AsbD acyl-carrier protein] + H+
- ModelSEED rxn21032 (RXN-10674.c): CoA + Apo-AsbD-Proteins = Adenosine 3-5-bisphosphate + H+ + Holo-AsbD-Proteins
